Pathway figure: Functional Polymorphisms in the p53 Pathway Genes on the Genetic Susceptibility to Zika Virus Teratogenesis
Paper: Functional Polymorphisms in the p53 Pathway Genes on the Genetic Susceptibility to Zika Virus Teratogenesis. Julia A. Gomes, et al. Front Cell Infect Microbiol. 2021;11:641413. PMC8294037, F2
Candidate Homo sapiens genes, from OCR of the figure and alias matching: TG, LIF, MDM2, GC

Caption: Role of the investigated genes and their functional polymorphisms in the p53 signaling pathway. The regulatory role of the proteins encoded by these genes in the expression of the other genes in the p53 signaling pathway is represented by dark arrows. The regulatory role of the polymorphisms in their gene expression is represented by gray arrows. Ultimately, the effect of these genetic variants on p53 expression levels and activity in the context of human neural cells infected by ZIKV is represented. hNPCs, human neuroprogenitor cells. Created in BioRender.com.
